Organism: Homo sapiens

Subunits:
Hsp90 co-chaperone Cdc37 (CDC37, UniProt Q16543). Co-chaperone that binds to numerous kinases and promotes their interaction with the Hsp90 complex, resulting in stabilization and promotion of their activity
Peptidyl-prolyl cis-trans isomerase FKBP5 (FKBP5, UniProt Q13451), EC 5.2.1.8. Interacts with functionally mature heterooligomeric progesterone receptor complexes along with HSP90 and TEBP
Heat shock protein HSP 90-alpha (HSP90AA1, UniProt P07900). Molecular chaperone that promotes the maturation, structural maintenance and proper regulation of specific target proteins involved for instance in cell cycle control and signal transduction. Undergoes a functional cycle that is linked to its ATPase activity which is essential for its chaperone activity. This cycle probably induces conformational changes in the client proteins, thereby causing their activation. Interacts dynamically with various co-chaperones that modulate its substrate recognition, ATPase cycle and chaperone function (PubMed:11274138, PubMed:15577939, PubMed:15937123, PubMed:27353360, PubMed:29127155). Engages with a range of client protein classes via its interaction with various co-chaperone proteins or complexes, that act as adapters, simultaneously able to interact with the specific client and the central chaperone itself (PubMed:29127155). Recruitment of ATP and co-chaperone followed by client protein forms a functional chaperone. After the completion of the chaperoning process, properly folded client protein and co-chaperone leave HSP90 in an ADP-bound partially open conformation and finally, ADP is released from HSP90 which acquires an open conformation for the next cycle (PubMed:27295069, PubMed:26991466). Apart from its chaperone activity, it also plays a role in the regulation of the transcription machinery. HSP90 and its co-chaperones modulate transcription at least at three different levels (PubMed:25973397). In the first place, they alter the steady-state levels of certain transcription factors in response to various physiological cues(PubMed:25973397). Second, they modulate the activity of certain epigenetic modifiers, such as histone deacetylases or DNA methyl transferases, and thereby respond to the change in the environment (PubMed:25973397). Third, they participate in the eviction of histones from the promoter region of certain genes and thereby turn on gene expression (PubMed:25973397). Binds bacterial lipopolysaccharide (LPS) and mediates LPS-induced inflammatory response, including TNF secretion by monocytes (PubMed:11276205). Antagonizes STUB1-mediated inhibition of TGF-beta signaling via inhibition of STUB1-mediated SMAD3 ubiquitination and degradation (PubMed:24613385).
Heat shock protein HSP 90-beta (HSP90AB1, UniProt P08238). Molecular chaperone that promotes the maturation, structural maintenance and proper regulation of specific target proteins involved for instance in cell cycle control and signal transduction. Undergoes a functional cycle that is linked to its ATPase activity. This cycle probably induces conformational changes in the client proteins, thereby causing their activation. Interacts dynamically with various co-chaperones that modulate its substrate recognition, ATPase cycle and chaperone function.
Mitogen-activated protein kinase kinase kinase 7 (MAP3K7, UniProt O43318), EC 2.7.11.25. Serine/threonine kinase which acts as an essential component of the MAP kinase signal transduction pathway. Plays an important role in the cascades of cellular responses evoked by changes in the environment. Mediates signal transduction of TRAF6, various cytokines including interleukin-1 (IL-1), transforming growth factor-beta (TGFB), TGFB-related factors like BMP2 and BMP4, toll-like receptors (TLR), tumor necrosis factor receptor CD40 and B-cell receptor (BCR). Ceramides are also able to activate MAP3K7/TAK1. Once activated, acts as an upstream activator of the MKK/JNK signal transduction cascade and the p38 MAPK signal transduction cascade through the phosphorylation and activation of several MAP kinase kinases like MAP2K1/MEK1, MAP2K3/MKK3, MAP2K6/MKK6 and MAP2K7/MKK7. These MAP2Ks in turn activate p38 MAPKs, c-jun N-terminal kinases (JNKs) and I-kappa-B kinase complex (IKK). Both p38 MAPK and JNK pathways control the transcription factors activator protein-1 (AP-1), while nuclear factor-kappa B is activated by IKK. MAP3K7 activates also IKBKB and MAPK8/JNK1 in response to TRAF6 signaling and mediates BMP2-induced apoptosis. In osmotic stress signaling, plays a major role in the activation of MAPK8/JNK1, but not that of NF-kappa-B. Promotes TRIM5 capsid-specific restriction activity.
TGF-beta-activated kinase 1 and MAP3K7-binding protein 1 (TAB1, UniProt Q15750). May be an important signaling intermediate between TGFB receptors and MAP3K7/TAK1. May play an important role in mammalian embryogenesis.
TGF-beta-activated kinase 1 and MAP3K7-binding protein 2 (TAB2, UniProt Q9NYJ8). Adapter linking MAP3K7/TAK1 and TRAF6. Promotes MAP3K7 activation in the IL1 signaling pathway. The binding of 'Lys-63'-linked polyubiquitin chains to TAB2 promotes autophosphorylation of MAP3K7 at 'Thr-187'. Involved in heart development.
TGF-beta-activated kinase 1 and MAP3K7-binding protein 3 (TAB3, UniProt Q8N5C8). Adapter linking MAP3K7/TAK1 and TRAF6 or TRAF2. Mediator of MAP3K7 activation, respectively in the IL1 and TNF signaling pathways. Plays a role in activation of NF-kappa-B and AP1 transcription factor. Isoform 2 may be an oncogenic factor.

Enzyme or complex: TNF-alpha/NF-kappa B signaling complex 7